HDAC6 and Its Selective Inhibitors in Gastrointestinal Cancer
Role of HDAC6 and Its Selective Inhibitors in Gastrointestinal Cancer. Bingyi Zhou, et al. Front Cell Dev Biol. 2021;9:719390. PMC8687743, F2

(A) HDAC6 role in ubiquitin proteosome system; (B) HDAC6 role in cell migration, invasion, adhesion, microtubule, and cytoskeletal dynamics; (C) HDAC6 role in proteasomal degradation; (D) HDAC6 role in apoptosis pathway.

Candidate Homo sapiens genes, from OCR of the figure and alias matching: HSF1, HDAC6, ATAT1, VCP
Candidate Mus musculus genes, from OCR of the figure and alias matching: ac, Hsf1, Hdac6, Atat1, Vcp
